MNXR204207: reaction in the MetaNetX namespace

Reaction: H(+) + O2 + NADPH + cyclosporin A metabolite M21 = NADP(+) + cyclosporin A metabolite M13 + H2O
Mass and charge balanced.
Compounds:
- H(+) (MNXM1; mnx:PROTON), H, charge 1, SMILES [H+]
- O2 (MNXM735438; chebi:15379), O2, charge 0, SMILES O=O
- NADPH (MNXM738702; chebi:57783), C21H26N7O17P3, charge -4, SMILES NC(=O)C1=CN([C@@H]2O[C@H](COP(=O)([O-])OP(=O)([O-])OC[C@H]3O[C@@H](N4C=NC5=C4N=CN=C5N)[C@H](OP(=O)([O-])[O-])[C@@H]3O)[C@@H](O)[C@H]2O)C=CC1
- cyclosporin A metabolite M21 (MNXM744615; chebi:140171), C61H109N11O12, charge 0, SMILES C/C=C/C[C@@H](C)[C@@H](O)[C@H]1C(=O)N[C@@H](CC)C(=O)N(C)CC(=O)N[C@@H](CC(C)C)C(=O)N[C@@H](C(C)C)C(=O)N(C)[C@@H](CC(C)C)C(=O)N[C@@H](C)C(=O)N[C@H](C)C(=O)N(C)[C@@H](CC(C)C)C(=O)N(C)[C@@H](CC(C)C)C(=O)N(C)[C@@H](C(C)C)C(=O)N1C
- NADP(+) (MNXM5; chebi:58349), C21H25N7O17P3, charge -3, SMILES NC(=O)C1=CC=C[N+]([C@@H]2O[C@H](COP(=O)([O-])OP(=O)([O-])OC[C@H]3O[C@@H](N4C=NC5=C4N=CN=C5N)[C@H](OP(=O)([O-])[O-])[C@@H]3O)[C@@H](O)[C@H]2O)=C1
- cyclosporin A metabolite M13 (MNXM746087; chebi:140166), C61H109N11O13, charge 0, SMILES C/C=C/C[C@@H](C)[C@@H](O)[C@H]1C(=O)N[C@@H](CC)C(=O)N(C)CC(=O)N[C@@H](CC(C)C)C(=O)N[C@@H](C(C)C)C(=O)N(C)[C@@H](CC(C)C)C(=O)N[C@@H](C)C(=O)N[C@H](C)C(=O)N(C)[C@@H](CC(C)(C)O)C(=O)N(C)[C@@H](CC(C)C)C(=O)N(C)[C@@H](C(C)C)C(=O)N1C
- H2O (WATER; mnx:WATER), H2O, charge 0, SMILES [H]O[H]

The same reaction in each source database:
- VMH AM4N9CShr: O2 + h + Nicotinamide adenine dinucleotide phosphate - reduced + AM4N (cyclosporine) => Water + Nicotinamide adenine dinucleotide phosphate + AM4N9 (cyclosporine)
